Pathway figure: Experimental Genetics of Plasmodium berghei NFU in the Apicoplast Iron-Sulfur Cluster Biogenesis Pathway
Paper: Experimental Genetics of Plasmodium berghei NFU in the Apicoplast Iron-Sulfur Cluster Biogenesis Pathway. Joana M. Haussig, et al. PLoS One. 2013;8(6):e67269. PMC3689711, F1

Caption: Shown is an overview of the principal apicoplast localized biosynthesis pathways: fatty acid synthesis (FASII pathway), non-mevalonate isoprenoid synthesis (DOXP pathway), and [Fe-S] cluster synthesis (center), with their respective precursors and products. The five predicted apicoplast [Fe-S] cluster containing proteins are depicted in brown.
